Pathway figure: Focused protein-protein interaction network highlighting key differentially expressed genes in mitochondrial function
Paper: Transcriptomic analysis reveals synaptic dysregulation and mitochondrial dysfunction in autism spectrum disorder. Xiaoli Liao, et al. Brain Behav Immun Health. 2026 May;53(NA). PMC12962111, F4B
Text mining of the figure suggests these Homo sapiens genes: NDUFA5, COXFA4, COXFA4P1, NDUFA13, NDUFC1, COX7C, DLD, FAM3A, NDUFA1, CYCS, UQCRHL, COX7B, COX7B2, UQCRH, COX6C, EPHA4, C1QL1, ITGAM, DKK1, C1QA, C1QB, CX3CR1, CX3CL1, ITGB1, TREM2, C3, ADGRB3, C1QC

Caption: Focused protein-protein interaction network highlighting key differentially expressed genes in mitochondrial function. This subset illustrates the central role of DKK1 connecting mitochondrial proteins to synapse pruning-associated genes, emphasizing potential relationships between these pathways in ASD
